MNXR172587: 2-hydroxymuconate tautomerase

Reaction: 5-Fluoro-2-oxo-4-pentenoate = (2E,4Z)-5-Fluoro-2-hydroxypenta-2,4-dienoic acid
Not balanced or not checked.
Compounds:
- 5-Fluoro-2-oxo-4-pentenoate (MNXM1100020; sabiorkM:30621)
- (2E,4Z)-5-Fluoro-2-hydroxypenta-2,4-dienoic acid (MNXM1100021; sabiorkM:30622)
EC numbers: 5.3.2.6 (2-hydroxymuconate tautomerase)

The same reaction in each source database:
- SABIO-RK 14761: (2E,4Z)-5-Fluoro-2-hydroxypenta-2,4-dienoic acid = 5-Fluoro-2-oxo-4-pentenoate
